Reaction: N-acetyl-D-glucosamine + sulfate + Keratan sulfate I, degradation product 26 = Keratan sulfate I, degradation product 24 + 2 H2O
Not balanced or not checked.
Compounds:
- N-acetyl-D-glucosamine (MNXM1105935; chebi:506227), C8H15NO6, charge 0, SMILES CC(=O)N[C@H]1C(O)O[C@H](CO)[C@@H](O)[C@@H]1O
- sulfate (MNXM58; chebi:16189), O4S, charge -2, SMILES O=S(=O)([O-])[O-]
- Keratan sulfate I, degradation product 26 (MNXM8795; biggM:ksi_deg26)
- Keratan sulfate I, degradation product 24 (MNXM8794; biggM:ksi_deg24)
- H2O (WATER; mnx:WATER), H2O, charge 0, SMILES [H]O[H]

The same reaction in each source database:
- BiGG: N-Acetyl-D-glucosamine + H+ + Keratan sulfate I, degradation product 26 + Sulfate = 2 H2O H2O + Keratan sulfate I, degradation product 24

Names: Beta-N-acetylhexosaminidase A, lysosomal

Source identifiers: BiGG NACHEXA15ly
MetaNetX MNXR101841
